Reaction: acetyl-CoA (MNXM1104266) + beta-D-glucosamine (MNXM1105684) = N-acetyl-beta-D-glucosamine (MNXM2138) + CoA (MNXM727276)
Mass and charge balanced.
Compounds:
- acetyl-CoA (MNXM1104266; chebi:57288), C23H34N7O17P3S, charge -4, SMILES CC(=O)SCCNC(=O)CCNC(=O)[C@H](O)C(C)(C)COP(=O)([O-])OP(=O)([O-])OC[C@H]1O[C@@H](N2C=NC3=C2N=CN=C3N)[C@H](O)[C@@H]1OP(=O)([O-])[O-]
- beta-D-glucosamine (MNXM1105684; chebi:28393), C6H13NO5, charge 0, SMILES N[C@@H]1[C@@H](O)[C@H](O)[C@@H](CO)O[C@H]1O
- N-acetyl-beta-D-glucosamine (MNXM2138; chebi:28009), C8H15NO6, charge 0, SMILES CC(=O)N[C@@H]1[C@@H](O)[C@H](O)[C@@H](CO)O[C@H]1O
- CoA (MNXM727276; chebi:57287), C21H32N7O16P3S, charge -4, SMILES CC(C)(COP(=O)([O-])OP(=O)([O-])OC[C@H]1O[C@@H](N2C=NC3=C2N=CN=C3N)[C@H](O)[C@@H]1OP(=O)([O-])[O-])[C@@H](O)C(=O)NCCC(=O)NCCS

The same reaction in each source database:
- ModelSEED: Acetyl-CoA + beta-D-Glucosamine = CoA + H+ + N-Acetyl-beta-D-glucosamine

Names: Acetyl-CoA:D-glucosamine N-acetyltransferase; R01204; glucosamine N-acetyltransferase
EC numbers: 2.3.1.3 (glucosamine N-acetyltransferase)
Source identifiers: ModelSEED rxn15158
MetaNetX MNXR173169
